UDP-β-L-arabinose biosynthesis II (from β-L-arabinose)

Organisms with evidence: Arabidopsis thaliana, Lathyrus oleraceus
Source: MetaCyc

Reaction steps:
1. β-L-arabinopyranose + ATP => β-L-arabinose 1-phosphate + ADP + H+ (EC 2.7.1.46; L-ARABINOKINASE-RXN)
   enzyme: arabinose kinase, gene not recorded; activated by Mn2+, Mg2+, Co2+
   enzyme: arabinose kinase [Arabidopsis thaliana], encoded by ARA1 (At4g16130)
2. H+ + β-L-arabinose 1-phosphate + UTP <=> UDP-β-L-arabinopyranose + diphosphate (EC 2.7.7.37; RXN-7401)
   enzyme: UDP-L-arabinose pyrophosphorylase [Pisum sativum], encoded by USP (Q5W915); activated by Mg2+, Mn2+
   enzyme: UDP-L-arabinose pyrophosphorylase [Arabidopsis thaliana], encoded by AT5G52560 (At5g52560)

Genes (3): ARA1, USP, AT5G52560

Identifier: PWY-82
Synonyms: UDP-β-L-arabinose biosynthesis II (from β-L-arabinose); UDP-L-arabinose biosynthesis (salvage pathway); UDP-L-arabinose biosynthesis II (from L-arabinose)
Pathway class: UDP-sugar Biosynthesis
Expected taxonomic range: Embryophyta
